Reaction: O2 + 2 Atrazine <-> 2 Acetone + 2 Deisopropylatrazine (SABIO-RK)
Pathways: Atrazine degradation; Microbial metabolism in diverse environments
KEGG Reaction: R05564